Clofedanol H1-Antihistamine Immune Response Action Pathway (SMP0175145, PW176832)

Organism: Homo sapiens
Category: Metabolite Pathway / Drug Action

Description
Chlophedianol is an H1-antihistamine cough suppressant. H1-antihistamines interfere with the agonist action of histamine at the H1 receptor and are administered to attenuate inflammatory process in order to treat conditions such as allergic rhinitis, allergic conjunctivitis, and urticaria. H1-antihistamines act on H1 receptors in T-cells to inhibit the immune response, in blood vessels to constrict dilated blood vessels, and in smooth muscles of lungs and intestines to relax those muscles. H1-antihistamines interfere with the agonist action of histamine at the H1 receptor and are administered to attenuate inflammatory process in order to treat conditions such as allergic rhinitis, allergic conjunctivitis, and urticaria. Reducing the activity of the NF-κB immune response transcription factor through the phospholipase C and the phosphatidylinositol (PIP2) signalling pathways also decreases antigen presentation and the expression of pro-inflammatory cytokines, cell adhesion molecules, and chemotactic factors. Furthermore, lowering calcium ion concentration leads to increased mast cell stability which reduces further histamine release. First-generation antihistamines readily cross the blood-brain barrier and cause sedation and other adverse central nervous system (CNS) effects (e.g. nervousness and insomnia). Second-generation antihistamines are more selective for H1-receptors of the peripheral nervous system (PNS) and do not cross the blood-brain barrier. Consequently, these newer drugs elicit fewer adverse drug reactions.

Proteins
Nuclear factor NF-kappa-B p105 subunit (NFKB1, P19838); Inositol 1,4,5-trisphosphate receptor type 1 (ITPR1, Q14643); Protein kinase C alpha type (PRKCA, P17252); Voltage-dependent P/Q-type calcium channel subunit alpha-1A (CACNA1A, O00555); Voltage-dependent L-type calcium channel subunit beta-1 (CACNB1, Q02641); Voltage-dependent calcium channel subunit alpha-2/delta-2 (CACNA2D2, Q9NY47); Histamine H1 receptor (HRH1, P35367); Phospholipase

Genes in the diagram
PRKCB, GNAQ, PLCB1

Compounds and other labels in the diagram
Antigen; Calcium; Chlophedianol; diacylglycerol; Histamine; Inhibition; Inositol 1,4,5-trisphosphate; Phosphatidylinositol 4,5-bisphosphate; Protein

References
PMID 22035879, PMID 7913608, PMID 2174351, PMID 31869110, PMID 29126136, PMID 11118617, PMID 10760467, PMID 9628581, PMID 7945203, PMID 7852357, PMID 7500840, PMID 11176968, PMID 10049321, PMID 8898206, PMID 1385409, PMID 1309651, PMID 7916667, PMID 9880589, PMID 10766861